Dodecanamide (cpd09651) in ModelSEED biochemistry

formula C12H25NO, charge 0, mass 199.0; SMILES CCCCCCCCCCCC(N)=O; InChIKey ILRSCQWREDREME-UHFFFAOYSA-N

Synonyms: Lauramide

KEGG C13831; ChEBI 34726

Formed in:
- N-dodecanoyl-(2S)-hydroxyglycine <=> Glyoxalate + Dodecanamide (rxn54511)
Consumed in:
- H2O + Dodecanamide => NH3 + ddca (rxn55372)